4-chlorophenol
Bos taurus, Comparative Toxicogenomics Database, MeSH C029107

4-chlorophenol binds to protein:
- ALB (PMID 12049848)
